Pathway figure: Map of potential pathways and their potential interactions activated by a soluble factor- radiation-induced bystander effect (RIBE) signal
Paper: Relevance of Non-Targeted Effects for Radiotherapy and Diagnostic Radiology; A Historical and Conceptual Analysis of Key Players. Carmel Mothersill, et al. Cancers (Basel). 2019 Sep;11(9):1236. PMC6770832, F1
Automatic matches of the figure's words to Homo sapiens gene names (unchecked): TRAF2, TRAF5, TRADD, IL6, MT-CO2, TAB2, TAB3, TAB1, JUND, CDK2, DAXX, CDK6, CDK4, MDM2, TGFBR1, PCNA

Caption: A map of potential pathways and their potential interactions activated by a soluble factor- radiation-induced bystander effect (RIBE) signal. While not entirely inclusive, this map was constructed to be displayed as a working reference point for current and future research. The pathways outlined in the legend have been identified as candidates for RIBE-intracellular and extracellular signalling. The following , , and are entirely derivative of this one and attempt to more closely showcase potential signalling within each pathway. Black lines or “generic pathways” represent interactions belonging to the other four pathways that could not be specified in this figure for clarity.
